MNXR181256: alcohol dehydrogenase [NAD(P)+]

Reaction: NADP(+) + octadecan-1-ol = cis-9-octadecenal + NADPH
Not balanced or not checked.
Compounds:
- NADP(+) (MNXM5; chebi:58349), C21H25N7O17P3, charge -3, SMILES NC(=O)C1=CC=C[N+]([C@@H]2O[C@H](COP(=O)([O-])OP(=O)([O-])OC[C@H]3O[C@@H](N4C=NC5=C4N=CN=C5N)[C@H](OP(=O)([O-])[O-])[C@@H]3O)[C@@H](O)[C@H]2O)=C1
- octadecan-1-ol (MNXM82720; chebi:32154), C18H38O, charge 0, SMILES CCCCCCCCCCCCCCCCCCO
- cis-9-octadecenal (MNXM737572; metacycM:CPD-12667), C18H34O, charge 0, SMILES CCCCCCCC/C=C\CCCCCCCC=O
- NADPH (MNXM738702; chebi:57783), C21H26N7O17P3, charge -4, SMILES NC(=O)C1=CN([C@@H]2O[C@H](COP(=O)([O-])OP(=O)([O-])OC[C@H]3O[C@@H](N4C=NC5=C4N=CN=C5N)[C@H](OP(=O)([O-])[O-])[C@@H]3O)[C@@H](O)[C@H]2O)C=CC1
EC numbers: 1.1.1.71 (alcohol dehydrogenase [NAD(P)(+)])

The same reaction in each source database:
- ModelSEED rxn35920 (alcohol dehydrogenase [NAD(P)+]; ALCOHOL-DEHYDROGENASE-NADP+-RXN.c.metaexp.CPD-12667_CPD-7873_NADP_NADPH; alcohol dehydrogenase [NAD(P)]; alcohol:NAD(P)+ oxidoreductase; aldehyde reductase (NADPH/NADH); retinal reductase): NADP + 1-octadecanol = NADPH + 3 H+ + 9-octadecenal
